RHEA:57652: a ganglioside GA1 + CMP-N-acetyl-beta-neuraminate = a ganglioside GM1alpha + CMP + H(+)

Left side:
- a ganglioside GA1 [β-D-galactosyl-(1→3)-N-acetyl-β-D-galactosaminyl-(1→4)-β-D-galactosyl-(1→4)-β-D-glucosyl-(1↔1')-Cer]: CHEBI:88069; formula C30H50N2O23R2, charge 0; SMILES *C(=O)N[C@@H](CO[C@@H]1O[C@H](CO)[C@@H](O[C@@H]2O[C@H](CO)[C@H](O[C@@H]3O[C@H](CO)[C@H](O)[C@H](O[C@@H]4O[C@H](CO)[C@H](O)[C@H](O)[C@H]4O)[C@H]3NC(C)=O)[C@H](O)[C@H]2O)[C@H](O)[C@H]1O)[C@@H](*)O
- CMP-N-acetyl-beta-neuraminate [CMP-N-acetyl-β-neuraminate(2−)]: CHEBI:57812; formula C20H29N4O16P, charge -2; SMILES CC(=O)N[C@H]1[C@H]([C@H](O)[C@H](O)CO)O[C@](OP(=O)([O-])OC[C@H]2O[C@@H](n3ccc(N)nc3=O)[C@H](O)[C@@H]2O)(C(=O)[O-])C[C@@H]1O
Right side:
- a ganglioside GM1alpha [β-D-galactosyl-(1→3)-[N-acetyl-α-neuraminosyl-(2→6)]-N-acetyl-β-D-galactosaminyl-(1→4)-β-D-galactosyl-(1→4)-β-D-glucosyl-(1↔1')-ceramide(1−)]: CHEBI:142049; formula C41H66N3O31R2, charge -1; SMILES [1*][C@@H](O)[C@H](CO[C@@H]1O[C@H](CO)[C@@H](O[C@@H]2O[C@H](CO)[C@H](O[C@@H]3O[C@H](CO[C@]4(C(=O)[O-])C[C@H](O)[C@@H](NC(C)=O)[C@H]([C@H](O)[C@H](O)CO)O4)[C@H](O)[C@H](O[C@@H]4O[C@H](CO)[C@H](O)[C@H](O)[C@H]4O)[C@H]3NC(C)=O)[C@H](O)[C@H]2O)[C@H](O)[C@H]1O)NC([2*])=O
- CMP [cytidine 5'-monophosphate(2−)]: CHEBI:60377; formula C9H12N3O8P, charge -2; SMILES Nc1ccn([C@@H]2O[C@H](COP(=O)([O-])[O-])[C@@H](O)[C@H]2O)c(=O)n1
- H(+) [hydron]: CHEBI:15378; formula H, charge 1; SMILES [H+]
Reaction SMILES (left to right): *C(=O)N[C@@H](CO[C@@H]1O[C@H](CO)[C@@H](O[C@@H]2O[C@H](CO)[C@H](O[C@@H]3O[C@H](CO)[C@H](O)[C@H](O[C@@H]4O[C@H](CO)[C@H](O)[C@H](O)[C@H]4O)[C@H]3NC(C)=O)[C@H](O)[C@H]2O)[C@H](O)[C@H]1O)[C@@H](*)O.[H][C@@]1([C@H](O)[C@H](O)CO)O[C@](OP(=O)([O-])OC[C@H]2O[C@@H](N3C=CC(N)=NC3=O)[C@H](O)[C@@H]2O)(C(=O)[O-])C[C@H](O)[C@H]1NC(C)=O>>[1*][C@@H](O)[C@H](CO[C@@H]1O[C@H](CO)[C@@H](O[C@@H]2O[C@H](CO)[C@H](O[C@@H]3O[C@H](CO[C@]4(C(=O)[O-])C[C@H](O)[C@@H](NC(C)=O)[C@]([H])([C@H](O)[C@H](O)CO)O4)[C@H](O)[C@H](O[C@@H]4O[C@H](CO)[C@H](O)[C@H](O)[C@H]4O)[C@H]3NC(C)=O)[C@H](O)[C@H]2O)[C@H](O)[C@H]1O)NC([2*])=O.NC1=NC(=O)N([C@@H]2O[C@H](COP(=O)([O-])[O-])[C@@H](O)[C@H]2O)C=C1.[H+]
Status: approved, chemically balanced.
General form of 1 reaction(s):
- a ganglioside GA1 (d18:1(4E)) + CMP-N-acetyl-beta-neuraminate = a ganglioside GM1alpha (d18:1(4E)) + CMP + H(+) (RHEA:77695)

Literature: PMID:8737242
